Organism: Blochmanniella pennsylvanica (strain BPEN)

Member: 3-deoxy-manno-octulosonate cytidylyltransferase, gene kdsB (BPEN_387), UniProt Q492T2, EC 2.7.7.38
  3-deoxy-alpha-D-manno-oct-2-ulosonate + CTP = CMP-3-deoxy-beta-D-manno-octulosonate + diphosphate [RHEA:23448]
  Location: Cytoplasm
  Evidence for the pathway: by sequence model

Pathway: lipopolysaccharide biosynthesis (bacterial outer membrane biogenesis) in Blochmanniella pennsylvanica (strain BPEN).
